Organism: Homo sapiens
Modification: phosphorylation

Substrates and sites (the sources may list a subunit or partner of the modifying enzyme):
- YWHAB: Ser60 [KEA; PMID 9705322]
- YWHAH: Ser59 [KEA; PMID 9705322]
- YWHAZ: Ser58 [KEA; PMID 11956222, 12861023, 16376338, 9705322]

Enzyme: SDK1
Protein name: Protein sidekick-1